A mathematical model

Component membrane
  values: V = -40 millivolt, R = 8314.47 joule per kilomole kelvin, T = 310 kelvin, F = 96485.3 coulomb per mole, C = 0.006 microF
  RTONF = R * T / F
  Vprim = (-(i_f + i_K + i_K1 + i_Na_b + i_Ca_b + i_p + i_NaCa + i_Na + i_si)) / C
  d(V)/dtime = Vprim
Component hyperpolarising_activated_current
  values: g_f_Na = 6 microS, g_f_K = 6 microS, Km_f = 45 millimolar
  E_Na = RTONF * ln(Nao / Nai)
  E_K = RTONF * ln(Kc / Ki)
  i_fNa = y * Kc / (Kc + Km_f) * g_f_Na * (V - E_Na)
  i_fK = y * Kc / (Kc + Km_f) * g_f_K * (V - E_K)
  i_f = i_fNa + i_fK
Component hyperpolarising_activated_current_y_gate
  values: y = 0.007, delta_y = 1e-05 millivolt, speed_y = 2
  E0_y = V + 52
  alpha_y = 0.05 * exp((-0.067) * E0_y)
  beta_y = {2.5 if abs(E0_y) < delta_y; otherwise E0_y / (1 - 1 * exp((-0.2) * E0_y))}
  d(y)/dtime = speed_y * (alpha_y * (1 - y) - beta_y * y)
Component time_dependent_potassium_current
  values: i_K_max = 20 nanoA
  I_K = i_K_max * (Ki - Kc * exp((-V) / RTONF)) / 140
  i_K = x * I_K
Component time_dependent_potassium_current_x_gate
  values: x = 0.54, delta_x = 0.0001 millivolt
  E0_x = V + 22
  alpha_x = {2.5 if abs(E0_x) < delta_x; otherwise 0.5 * E0_x / (1 - exp((-E0_x) / 5))}
  beta_x = {2.5 if abs(E0_x) < delta_x; otherwise 0.178 * E0_x / (exp(E0_x / 15) - 1)}
  d(x)/dtime = alpha_x * (1 - x) - beta_x * x
Component time_independent_potassium_current
  values: g_K1 = 0.75 microS, Km_K1 = 10 millimolar
  i_K1 = g_K1 * Kc / (Kc + Km_K1) * (V - E_K) / (1 + exp((V + 10 - E_K) * 2 / RTONF))
Component sodium_background_current
  values: g_Nab = 0.07 microS
  i_Na_b = g_Nab * (V - E_Na)
Component calcium_background_current
  values: g_Cab = 0.01 microS
  E_Ca = 0.5 * RTONF * ln(Cao / Cai)
  i_Ca_b = g_Cab * (V - E_Ca)
Component sodium_potassium_pump
  values: I_p = 50 nanoA, K_mK = 1 millimolar, K_mNa = 40 millimolar
  i_p = I_p * Kc / (K_mK + Kc) * Nai / (K_mNa + Nai)
Component Na_Ca_exchanger
  values: n_NaCa = 3, K_NaCa = 0.002 nanoA, d_NaCa = 0.0001, gamma = 0.5
  i_NaCa = K_NaCa * (exp(gamma * (n_NaCa - 2) * V / RTONF) * Nai^n_NaCa * Cao - exp((gamma - 1) * (n_NaCa - 2) * V / RTONF) * Nao^n_NaCa * Cai) / ((1 + d_NaCa * (Cai * Nao^n_NaCa + Cao * Nai^n_NaCa)) * (1 + Cai / 0.0069))
Component fast_sodium_current
  values: g_Na = 1.25 microS
  E_mh = RTONF * ln((Nao + 0.12 * Kc) / (Nai + 0.12 * Ki))
  i_Na = g_Na * m^3 * h * (V - E_mh)
Component fast_sodium_current_m_gate
  values: m = 0.076, delta_m = 1e-05 millivolt
  E0_m = V + 41
  alpha_m = {2000 if abs(E0_m) < delta_m; otherwise 200 * E0_m / (1 - exp((-0.1) * E0_m))}
  beta_m = 8000 * exp((-0.056) * (V + 66))
  d(m)/dtime = alpha_m * (1 - m) - beta_m * m
Component fast_sodium_current_h_gate
  values: h = 0.015
  alpha_h = 20 * exp((-0.125) * (V + 75))
  beta_h = 2000 / (320 * exp((-0.1) * (V + 75)) + 1)
  d(h)/dtime = alpha_h * (1 - h) - beta_h * h
Component second_inward_current
  values: P_si = 7.5 nanoA per millimolar
  i_siCa = 4 * P_si * (V - 50) / (RTONF * (1 - exp((-1) * (V - 50) * 2 / RTONF))) * (Cai * exp(100 / RTONF) - Cao * exp((-2) * (V - 50) / RTONF)) * d * f * f2
  i_siK = 0.01 * P_si * (V - 50) / (RTONF * (1 - exp((-1) * (V - 50) / RTONF))) * (Ki * exp(50 / RTONF) - Kc * exp((-1) * (V - 50) / RTONF)) * d * f * f2
  i_siNa = 0.01 * P_si * (V - 50) / (RTONF * (1 - exp((-1) * (V - 50) / RTONF))) * (Nai * exp(50 / RTONF) - Nao * exp((-1) * (V - 50) / RTONF)) * d * f * f2
  i_si = i_siCa + i_siK + i_siNa
Component second_inward_current_d_gate
  values: d = 0.0011, delta_d = 0.0001 millivolt
  E0_d = V + 24 - 5
  alpha_d = {120 if abs(E0_d) < delta_d; otherwise 30 * E0_d / (1 - exp((-1) * E0_d / 4))}
  beta_d = {120 if abs(E0_d) < delta_d; otherwise 12 * E0_d / (exp(E0_d / 10) - 1)}
  d(d)/dtime = alpha_d * (1 - d) - beta_d * d
Component second_inward_current_f_gate
  values: f = 0.785, delta_f = 0.0001 millivolt
  E0_f = V + 34
  alpha_f = {25 if abs(E0_f) < delta_f; otherwise 6.25 * E0_f / (exp(E0_f / 4) - 1)}
  beta_f = 50 / (1 + exp((-1) * (V + 34) / 4))
  d(f)/dtime = alpha_f * (1 - f) - beta_f * f
Component second_inward_current_f2_gate
  values: f2 = 0.785, alpha_f2 = 10 per second, K_mf2 = 0.0005 millimolar
  beta_f2 = Cai * alpha_f2 / K_mf2
  d(f2)/dtime = alpha_f2 - f2 * (alpha_f2 + beta_f2)
Component extracellular_sodium_concentration
  values: Nao = 140 millimolar
Component intracellular_sodium_concentration
  values: Nai = 7.5 millimolar, radius = 0.08 micrometre, length = 0.08 micrometre, V_e_ratio = 0.1
  V_Cell = 3.14159 * radius^2 * length
  Vi = V_Cell * (1 - V_e_ratio)
  d(Nai)/dtime = (-1) * (i_Na + i_Na_b + i_fNa + i_siNa + i_p * 3 + i_NaCa * n_NaCa / (n_NaCa - 2)) / (1 * Vi * F)
Component extracellular_calcium_concentration
  values: Cao = 2 millimolar
Component intracellular_calcium_concentration
  values: Cai = 5.8e-05 millimolar, Ca_up = 1.98 millimolar, Ca_rel = 0.55 millimolar, Ca_up_max = 5 millimolar, K_mCa = 0.002 millimolar, p = 0.785, tau_up = 0.005 second, tau_rep = 0.2 second, tau_rel = 0.01 second, rCa = 2
  i_up = 2 * 1 * Vi * F / (1 * tau_up * Ca_up_max) * Cai * (Ca_up_max - Ca_up)
  i_tr = 2 * 1 * V_rel * F / (1 * tau_rep) * p * (Ca_up - Ca_rel)
  E0_p = V + 34 - (-30)
  alpha_p = 0.625 * E0_p / (exp(E0_p / 4) - 1)
  beta_p = 5 / (1 + exp((-1) * E0_p / 4))
  i_rel = 2 * 1 * V_rel * F / (1 * tau_rel) * Ca_rel * Cai^rCa / (Cai^rCa + K_mCa^rCa)
  d(p)/dtime = alpha_p * (1 - p) - beta_p * p
  d(Ca_up)/dtime = 1 * (i_up - i_tr) / (2 * 1 * V_up * F)
  V_up = Vi * 0.05
  d(Ca_rel)/dtime = 1 * (i_tr - i_rel) / (2 * 1 * V_rel * F)
  V_rel = Vi * 0.02
  d(Cai)/dtime = (-1) * (i_siCa + i_Ca_b - 2 * i_NaCa / (n_NaCa - 2) - i_rel + i_up) / (2 * 1 * Vi * F)
Component extracellular_potassium_concentration
  values: Kc = 3 millimolar, V_e = 0.00016077 micrometre3, Kb = 3 millimolar, pf = 1 per second
  i_mK = i_K1 + i_K + i_fK + i_siK - 2 * i_p
  d(Kc)/dtime = (-pf) * (Kc - Kb) + 1 * i_mK / (1 * V_e * F)
Component intracellular_potassium_concentration
  values: Ki = 140 millimolar
  d(Ki)/dtime = (-1) * i_mK / (1 * Vi * F)

This is noble_noble_1984 (CellML model, repository Biosimulant/models).



cardiac electrophysiology Sinoatrial Node sinoatrial node
This model has been curated by Penny Noble of Oxford University and is known to run in PCEnv and COR and reproduce the results published in the paper it is based on.
This file is a CellML description of the model described in the paper "A Model of Sino-Atrial Node Electrical Activity Based on a Modification of the DiFrancesco-Noble (1984) Equations" by D. Noble and S.J. Noble